gamma-glutamyl-S-allylcysteine
Sus scrofa, Comparative Toxicogenomics Database, MeSH C000603974

Effects on cell and tissue processes:
- [deoxynivalenol affects regulation of cellular metabolic process] which results in increased abundance of gamma-glutamyl-S-allylcysteine, in Intestinal Mucosa, Cell Line (PMID 35307453)
